Data on one enzyme class from the literature (BRENDA)
Reaction: S-adenosyl-L-methionine + methylcob(III)alamin + 2-hydroxyethylphosphonate = 5'-deoxyadenosine + L-methionine + cob(III)alamin + (2S)-2-hydroxypropylphosphonate

Reaction and mechanism:
- 2 S-adenosyl-L-methionine + cytidine 5'-{[hydroxy(2-hydroxyethyl)phosphonoyl]phosphate} + reduced acceptor = S-adenosyl-L-homocysteine + 5'-deoxyadenosine + L-methionine + cytidine 5'-{[hydroxy(2-hydroxypropyl)phosphonoyl]phosphate} + oxidized acceptor (proposed mechanism: a 5'-deoxyadenosine radical generated from reductive cleavage of S-adenosyl-L-methionine is used to abstract the hydrogen atom from the C-H bond of the substrate resulting in a substrate radical that reacts with methylcobalamin yielding (S)-2-hydroxypropylphosphonate and cob(II)alamin); Streptomyces fradiae [Booker 2009]
- 2 S-adenosyl-L-methionine + cytidine 5'-{[hydroxy(2-hydroxyethyl)phosphonoyl]phosphate} + reduced acceptor = S-adenosyl-L-homocysteine + 5'-deoxyadenosine + L-methionine + cytidine 5'-{[hydroxy(2-hydroxypropyl)phosphonoyl]phosphate} + oxidized acceptor (proposed mechanism: one electron is transferred from the reduced ironsulfur cluster to S-adenosyl-L-methionine to form an adenosyl radical and methionine. The adenosyl radical abstracts the pro-R hydrogen atom from C2 of (S)-2-hydroxyethylphosphonate, and the resulting substrate radical reacts with methylcobalamin yielding (S)-2-hydroxypropylphosphonate and cob(II)alamin. The enzyme is then returned to the active state by reduction of the 4Fe4S cluster back to the +1 state and binding of S-adenosyl-L-methionine and methylcobalamin. Alternatively, cob(II)alamin might be reduced to cob(I)alamin and methylated while bound to the enzyme); Streptomyces fradiae [Woodyer 2007]

Natural substrates and products:
- (2-hydroxyethyl)phosphonate + S-adenosyl-L-methionine + methylcobalamin -> (S)-2-hydroxypropylphosphonate + L-methionine + 5'-deoxyadenosine + cob(II)alamin (Fom3 catalyzes the penultimate step in the biosynthesis of fosfomycin, an antibiotic produced by several species of Streptomyces and Pseudomonas); Streptomyces fradiae [Booker 2009]
- (2-hydroxyethyl)phosphonate + S-adenosyl-L-methionine + methylcobalamin -> (S)-2-hydroxypropylphosphonate + L-methionine + 5'-deoxyadenosine + cob(II)alamin (the enzyme is required for fosfomycin production); Streptomyces fradiae [Woodyer 2007]
- S-adenosyl-L-methionine + methylcob(III)alamin + 2-hydroxyethylphosphonate -> 5'-deoxyadenosine + L-methionine + cob(III)alamin + (2S)-2-hydroxypropylphosphonate (the enzyme is involved in the biosynthesis of the broad-spectrum antibiotic fosfomycin); Streptomyces wedmorensis [Allen 2014]

Substrates and products:
- (2-hydroxyethyl)phosphonate + S-adenosyl-L-methionine + methylcobalamin -> (S)-2-hydroxypropylphosphonate + L-methionine + 5'-deoxyadenosine + cob(II)alamin; Streptomyces wedmorensis [Kuzuyama 1992, Seto 1999]
- (2-hydroxyethyl)phosphonate + S-adenosyl-L-methionine + methylcobalamin -> (S)-2-hydroxypropylphosphonate + L-methionine + 5'-deoxyadenosine + cob(II)alamin ((S)- and (R)-(2-hydroxy[1-2H1]ethyl)phosphonic acids are fed to Streptomyces fradiae. The deuterium of (R)-(2-hydroxy[1-2H1]ethyl)phosphonic acid is lost, and the deuterium of (S)-(2-hydroxy[1-2H1]ethyl)phosphonic acid is retained on incorporation into fosfomycin); Streptomyces fradiae [Hammerschmidt 1991b]
- (2-hydroxyethyl)phosphonate + S-adenosyl-L-methionine + methylcobalamin -> (S)-2-hydroxypropylphosphonate + L-methionine + 5'-deoxyadenosine + cob(II)alamin (C-2 methylation of hydroxyethyl phosphonate); Streptomyces fradiae [Booker 2009]
- (2-hydroxyethyl)phosphonate + S-adenosyl-L-methionine + methylcobalamin -> (S)-2-hydroxypropylphosphonate + L-methionine + 5'-deoxyadenosine + cob(II)alamin (incorporation of 18O in the alcohol function of 18O-labeled HEP into the FM molecule but not of 18O2 gas); Streptomyces fradiae [Seto 1999]
- (2-hydroxyethyl)phosphonate + S-adenosyl-L-methionine + methylcobalamin -> (S)-2-hydroxypropylphosphonate + L-methionine + 5'-deoxyadenosine + cob(II)alamin (no activity with (R)-2-hydroxyethylphosphonate); Streptomyces fradiae [Woodyer 2007]
- (2-hydroxyethyl)phosphonate + S-adenosyl-L-methionine + methylcobalamin -> (S)-2-hydroxypropylphosphonate + L-methionine + 5'-deoxyadenosine + cob(II)alamin (when (R)- and (S)-2-hydroxyethylphosphonate are fed to Streptomyces fradiae producing fosfomycin, only (S)-2-hydroxyethylphosphonate is efficiently incorporated into fosfomycin (37% deuterium at C-1 of the aminophosphonic acid)); Streptomyces fradiae [Hammerschmidt 1991a]
- S-adenosyl-L-methionine + methylcob(III)alamin + 2-hydroxyethylphosphonate -> 5'-deoxyadenosine + L-methionine + cob(III)alamin + (2S)-2-hydroxypropylphosphonate; Streptomyces wedmorensis [Allen 2014]

Cofactors:
- Cobalamin; Streptomyces wedmorensis [Allen 2014]
- methylcobalamin (a B12-derived cofactor. A conserved domain search of the Fom3 sequence shows that it has two conserved domains. The N-terminal domain is identified as a B12-like binding domain, whereas the C-terminal domain shows homology to the radical-SAM protein family, containing three conserved Cys residues that serve as ligands to a [4Fe-4S] cluster); Streptomyces fradiae [Woodyer 2007]
- methylcobalamin (proposed mechanism: a 5'-deoxyadenosine radical generated from reductive cleavage of S-adenosyl-L-methionine is used to abstract the hydrogen atom from the C-H bond of the substrate resulting in a substrate radical that reacts with methylcobalamin yielding (S)-2-hydroxypropylphosphonate and cob(II)alamin); Streptomyces fradiae [Booker 2009]
- S-adenosyl-L-methionine (a conserved domain search of the Fom3 sequence shows it has two conserved domains. The N-terminal domain is identified as a B12-like binding domain, whereas the C-terminal domain shows homology to the radical-SAM protein family, containing three conserved Cys residues that serve as ligands to a [4Fe-4S] cluster); Streptomyces fradiae [Woodyer 2007]
- S-adenosyl-L-methionine (proposed mechanism: a 5'-deoxyadenosine radical generated from reductive cleavage of S-adenosyl-L-methionine is used to abstract the hydrogen atom from the C-H bond of the substrate resulting in a substrate radical that reacts with methylcobalamin yielding (S)-2-hydroxypropylphosphonate and cob(II)alamin); Streptomyces fradiae [Booker 2009]

Metals and ions:
- [4Fe-4S] cluster (the [4Fe-4S] cluster undergoes a transition between a +2 resting state and a +1 active state. Site-directed mutagenesis of the cysteine residues in the radical SAM CxxxCxxC motif indicates that each residue is essential for functional cluster formation); Streptomyces wedmorensis [Allen 2014]
- Fe2+ (a conserved domain search of the Fom3 sequence shows it has two conserved domains. The N-terminal domain is identified as a B12-like binding domain, whereas the C-terminal domain shows homology to the radical-SAM protein family, containing three conserved Cys residues that serve as ligands to a [4Fe-4S] cluster); Streptomyces fradiae [Woodyer 2007]

Function:
- metabolism (the enzyme is involved in the biosynthesis of the broad-spectrum antibiotic fosfomycin); Streptomyces wedmorensis [Allen 2014]

Variants:
- a mutant of Streptomyces wedmorensis (A16), defective in the biosynthesis of cobalamin produces fosfomycin only in the presence of hydroxocobalamin. Incorporation of [14CH3]methylcobalamin into fosfomycin by the mutant A16; Streptomyces wedmorensis [Kuzuyama 1992, Seto 1999]
- site-directed mutagenesis of the cysteine residues in the radical SAM CxxxCxxC motif indicates that each residue is essential for functional cluster formation; Streptomyces wedmorensis [Allen 2014]
- C282A (the mutant enzyme is not able to produce the catalytic [4Fe-4S]+1 cluster); Streptomyces wedmorensis [Allen 2014]
- C282A/C286A/C289A (the triple-variant is very unstable and precipitated during purification and subsequent manipulation for experiments. It completely lacks the [4Fe-4S]+1 cluster); Streptomyces wedmorensis [Allen 2014]
- C286A (the mutant enzyme is not able to produce the catalytic [4Fe-4S]+1 cluster); Streptomyces wedmorensis [Allen 2014]
- C289A (the mutant enzyme is not able to produce the catalytic [4Fe-4S]+1 cluster); Streptomyces wedmorensis [Allen 2014]

Subunits:
- x * 60400; Streptomyces wedmorensis [Hidaka 1995]
- multimer (10 * or 12 * 60400, SDS-PAGE); Streptomyces wedmorensis [Allen 2014]

Molecular weight:
- 60400 Da (10 * or 12 * 60400, SDS-PAGE); Streptomyces wedmorensis [Allen 2014]
- 60400 Da (x * 60400); Streptomyces wedmorensis [Hidaka 1995]

Cloning:
- cloning and characterization of a complete fosfomycin biosynthetic cluster from Streptomyces fradiae and heterologous production of fosfomycin in Streptomyces lividans; Streptomyces fradiae [Woodyer 2006]
- overexpression in Escherichia coli Rosetta 2 (DE3) pLysS cells as a hexahistidine-tagged protein. The recombinant proteins are found exclusively in inclusion bodies. After refolding and concentration, the protein is reconstituted with additional iron and sulfide to maximize cluster formation; Streptomyces wedmorensis [Allen 2014]

Enzyme: EC 2.1.1.308: 2-hydroxyethylphosphonate methyltransferase.
Class: Transferases > Transferring one-carbon groups > Methyltransferases
Synonyms: (S)-2-hydroxyethylphosphonate methylase, fom3, methyltransferase fom3
MetaCyc pathways: fosfomycin biosynthesis
Protein:
- fom3 (D2SNF5); Streptomyces fradiae [Woodyer 2006, Woodyer 2007, Booker 2009, Hammerschmidt 1991a, Hammerschmidt 1991b, Seto 1999]
- fom3 (Q56184); Streptomyces wedmorensis, Streptomyces wedmorensis 144-91 [Kuzuyama 1992, Hidaka 1995, Seto 1999, Allen 2014]
Names used:
- fom3; Streptomyces fradiae, Streptomyces wedmorensis [Woodyer 2006, Woodyer 2007, Booker 2009, Hidaka 1995, Allen 2014]
- methyltransferase fom3; Streptomyces fradiae [Woodyer 2007]

References:
[Woodyer 2006] Woodyer, R.D.; Shao, Z.; Thomas, P.M.; Kelleher, N.L.; Blodgett, J.A.; Metcalf, W.W.; van der Donk, W.A.; Zhao, H. Heterologous production of fosfomycin and identification of the minimal biosynthetic gene cluster (2006), Chem. Biol., 13, 1171-1182.
[Woodyer 2007] Woodyer, R.D.; Li, G.; Zhao, H.; van der Donk, W.A. New insight into the mechanism of methyl transfer during the biosynthesis of fosfomycin (2007), Chem. Commun. (Camb. ), 4, 359-361.
[Booker 2009] Booker, S.J. Anaerobic functionalization of unactivated C-H bonds (2009), Curr. Opin. Chem. Biol., 13, 58-73.
[Kuzuyama 1992] Kuzuyama, T.; Hidaka, T.; Kamigiri, K.; Imai, S.; Seto, H. Studies on the biosynthesis of fosfomycin. 4. The biosynthetic origin of the methyl group of fosfomycin (1992), J. Antibiot., 45, 1812-1814.
[Hammerschmidt 1991a] Hammerschmidt, F. Biosynthesis of natural products with a P-C bond. Part 8: on the origin of the oxirane oxygen atom of fosfomycin in Streptomyces fradiae (1991), J. Chem. Soc. Perkin Trans., 1, 1993-1996.
[Hammerschmidt 1991b] Hammerschmidt, F.; Kählig, H. Biosynthesis of natural products with a P-C Bond. 7. Synthesis of [1,1-2H2]-, [2,2-2H2]-, (R)- and (S)-[2 H1](2-hydroxyethyl)phosphonic acid and (R,S)-[1-2H1](1,2-dihydroxyethyl)phosphonic acid and incorporation studies into fosfomycin in Streptomyces fradiae (1991), J. Org. Chem., 56, 2364-2370.
[Hidaka 1995] Hidaka, T.; Goda, M.; Kuzuyama, T.; Takei, N.; Hidaka, M.; Seto, H. Cloning and nucleotide sequence of fosfomycin biosynthetic genes of Streptomyces wedmorensis (1995), Mol. Gen. Genet., 249, 274-280.
[Seto 1999] Seto, H.; Kuzuyama, T. Bioactive natural products with carbon-phosphorus bonds and their biosynthesis (1999), Nat. Prod. Rep., 16, 589-596.
[Allen 2014] Allen, K.D.; Wang, S.C. Initial characterization of Fom3 from Streptomyces wedmorensis: The methyltransferase in fosfomycin biosynthesis (2014), Arch. Biochem. Biophys., 543, 67-73.